trib3 (ZFIN:ZDB-GENE-040426-2609)
Organism: Danio rerio
Type: Gene Ontology causal activity model

Annotated activities:
- trib3 acts causally upstream of or within heart looping [mutant phenotype: PMID 24292884]
- trib3 acts causally upstream of or within determination of left/right symmetry [mutant phenotype: PMID 24292884]